OTUD3
Organism: Homo sapiens
Identifier: Q5T2D3
Protein name: OTU domain-containing protein 3

Regulation collected from pathway and interaction resources:
SMARCA4 (SWI/SNF-related matrix-associated actin-dependent regulator of chromatin subfamily A member 4) regulates transcription of OTUD3 [PAZAR; PMID 19505939]

Intercellular roles and location: intracellular